# 2,3,5,6-Tetrachlorophenol
KEGG compound C15505

Properties:
* Formula: C6H2Cl4O
* Exact mass: 229.8860
* Mol weight: 231.89

Reactions:
* 2,3,5,6-Tetrachlorophenol + NADPH + H+ + Oxygen <=> Tetrachlorohydroquinone + NADP+ + H2O (R07191, EC 1.14.13.50)

Cross-references:
* CAS: 935-95-5
* PubChem: 17396497
* ChEBI: 52048
* J-GLOBAL: J50.177H
